EC 5.5.1.24: tocopherol cyclase (BRENDA)
Reaction: delta-tocopherol = 2-methyl-6-phytylbenzene-1,4-diol
Class: Isomerases > Intramolecular lyases > Intramolecular lyases (only sub-subclass identified to date)
Synonyms: 2,3-dimethyl-5-phytyl-1,4-hydroquinone cyclase, DMPQ cyclase, slr1737, SXD1, TC/VTE1, VTE1
BRENDA pathways: vitamin E metabolism
KEGG pathways: Biosynthesis of secondary metabolites; Ubiquinone and other terpenoid-quinone biosynthesis
MetaCyc pathways: vitamin E biosynthesis (tocopherols); vitamin E biosynthesis (tocotrienols)

Lushchak, V.; Semchuk, N. Tocopherol biosynthesis: Chemistry, regulation and effects of environmental factors (2012), Acta Physiol. Plant., 34, 1607-1628.
Organisms: Arabidopsis thaliana, Zea mays
Natural substrates and products: 2,3-dimethyl-6-phytylbenzene-1,4-diol -> gamma-tocopherol [Zea mays, Arabidopsis thaliana]; 2-methyl-6-phytylbenzene-1,4-diol -> delta-tocopherol [Zea mays, Arabidopsis thaliana]
Expression: up-regulated (enzyme expression level in lettuce is increased under high light and drought treatment) [Zea mays, Arabidopsis thaliana]
Cloning: expressed in Brassica napus [Zea mays, Arabidopsis thaliana]

Arango, Y.; Heise, K. Tocopherol synthesis from homogentisate in Capsicum anuum L. (yellow pepper) chromoplast membranes: Evidence for tocopherol cyclase (1998), Biochem. J., 336, 531-533.
Organisms: Capsicum annuum
Natural substrates and products: 2,3-dimethyl-6-phytylbenzene-1,4-diol -> gamma-tocopherol
Localisation: plastid membrane
Source tissue: fruit

Harish, M.; Dachinamoorthy, P.; Balamurugan, S.; Bala Murugan, S.; Sathishkumar, R. Overexpression of homogentisate phytyltransferase (HPT) and tocopherol cyclase (TC) enhances alpha-tocopherol content in transgenic tobacco (2013), Biol. Plant., 57, 395-400.
Organisms: Arabidopsis thaliana
Natural substrates and products: 2,3-dimethyl-6-phytylbenzene-1,4-diol -> gamma-tocopherol; 2-methyl-6-phytylbenzene-1,4-diol -> delta-tocopherol
Function: physiological function (the enzyme activity is critical for enhancing the vitamin E content in transgenic tobacco plants)
Cloning: expressed in leaves of Nicotiana tabacum variant xanthi

Stocker, A.; Fretz, H.; Frick, H.; Ruettimann, A.; Woggon, W.D. The substrate specificity of tocopherol cyclase (1996), Bioorg. Med. Chem., 4, 1129-1134.
Organisms: Trichormus variabilis
Natural substrates and products: 2,3-dimethyl-6-phytylbenzene-1,4-diol -> gamma-tocopherol
Substrates and products: 2,3,5-trimethyl-6-[(2E,7S,11S)-3,7,11,15-tetramethylhexadec-2-en-1-yl]benzene-1,4-diol -> alpha-tocopherol; 2,3-dimethyl-5-[(2E,6E)-3,7,11-trimethyldodeca-2,6,10-trien-1-yl]benzene-1,4-diol -> (2R)-2-[(3E)-4,8-dimethylnona-3,7-dien-1-yl]-2,7,8-trimethyl-3,4-dihydro-2H-chromen-6-ol; 2,3-dimethyl-5-[(2E,6E,10E)-3,7,11,15-tetramethylhexadeca-2,6,10,14-tetraen-1-yl]benzene-1,4-diol -> (2R)-2,7,8-trimethyl-2-[(3E,7E)-4,8,12-trimethyltrideca-3,7,11-trien-1-yl]-3,4-dihydro-2H-chromen-6-ol; 2,5-dimethyl-3-[(2E,7S,11S)-3,7,11,15-tetramethylhexadec-2-en-1-yl]benzene-1,4-diol -> beta-tocopherol; 2-methyl-6-[(2E,7S,11S)-3,7,11,15-tetramethylhexadec-2-en-1-yl]benzene-1,4-diol -> delta-tocopherol; 2-[(2E,7S,11S)-3,7,11,15-tetramethylhexadec-2-en-1-yl]benzene-1,4-diol -> tocol; 3,5-dimethyl-2-[(2E,7S,11S)-3,7,11,15-tetramethylhexadec-2-en-1-yl]benzene-1,4-diol -> zeta-tocopherol
Subunits: x * 42000, SDS-PAGE
Molecular weight: 42000 Da (x * 42000, SDS-PAGE)
Purification: Mono Q column chromatography, Mono P column chromatography, and gel filtration

Liu, X.; Hua, X.; Guo, J.; Qi, D.; Wang, L.; Liu, Z.; Jin, Z.; Chen, S.; Liu, G. Enhanced tolerance to drought stress in transgenic tobacco plants overexpressing VTE1 for increased tocopherol production from Arabidopsis thaliana (2008), Biotechnol. Lett., 30, 1275-1280.
Organisms: Arabidopsis thaliana
Protein: cultivar Wisconsin
Function: metabolism (the enzyme catalyzes the penultimate step of tocopherol synthesis); physiological function (the enzyme can be used to increase vitamin E content of plants and also to enhance tolerance to environmental stresses like drought and PEG treatment)
Cloning: expressed in Nicotiana tabacum
Names used: VTE1

Tang, Y.L.; Ren, W.W.; Zhang, L.; Tang, K.X. Molecular cloning and characterization of a tocopherol cyclase gene from Lactuca sativa (Asteraceae) (2011), Genet. Mol. Res., 10, 693-702.
Organisms: Lactuca sativa
Natural substrates and products: 2,3-dimethyl-6-phytylbenzene-1,4-diol -> gamma-tocopherol
Expression: up-regulated (the expression level of the enzyme peaks after 6 days of high light treatment (light intensity: 0.28 mM m-2 s-1) and 9 days of drought (no irrigation) treatment, declining thereafter)
Subunits: x * 56760, calculated from amino acid sequence
Molecular weight: 56760 Da (x * 56760, calculated from amino acid sequence)
pI: 6.5 (calculated from amino acid sequence)

Stocker, A.; Netscher, T.; Ruttimann, A.; Muller, R.; Schneider, H.; Todaro, L.; Derungs, G.; Woggon, W. The reaction mechanism of chromanol-ring formation catalyzed by tocopherol cyclase from Anabaena variabilis Kutzing (Cyanobacteria) (1994), Helv. Chim. Acta, 77, 1721-1737.
Organisms: Trichormus variabilis
Natural substrates and products: 2,3-dimethyl-6-phytylbenzene-1,4-diol -> gamma-tocopherol
Localisation: spheroplast

Vidi, P.A.; Kanwischer, M.; Baginsky, S.; Austin, J.R.; Csucs, G.; Doermann, P.; Kessler, F.; Brehelin, C. Tocopherol cyclase (VTE1) localization and vitamin E accumulation in chloroplast plastoglobule lipoprotein particles (2006), J. Biol. Chem., 281, 11225-11234.
Organisms: Arabidopsis thaliana
Protein: ecotype Columbia 2
Function: metabolism (key enzyme of tocopherol (vitamin E) synthesis)
Localisation: chloroplast; plastoglobule
Names used: VTE1

Lee, K.; Lee, S.M.; Park, S.R.; Jung, J.; Moon, J.K.; Cheong, J.J.; Kim, M. Overexpression of Arabidopsis homogentisate phytyltransferase or tocopherol cyclase elevates vitamin E content by increasing gamma-tocopherol level in lettuce (Lactuca sativa L.) (2007), Mol. Cells, 24, 301-306.
Organisms: Arabidopsis thaliana
Natural substrates and products: 2,3-dimethyl-6-phytylbenzene-1,4-diol -> gamma-tocopherol
Function: physiological function (the total tocopherol content and chlorophyll content in the TC/VTE1 transgenic line increase by more than 2fold and by up to 35%, respectively)
Cloning: expressed in Lactuca sativa
Names used: TC/VTE1

El Kayal, W.; Keller, G.; Debayles, C.; Kumar, R.; Weier, D.; Teulieres, C.; Marque, C. Regulation of tocopherol biosynthesis through transcriptional control of tocopherol cyclase during cold hardening in Eucalyptus gunnii (2006), Physiol. Plant., 126, 212-223.
Organisms: Eucalyptus gunnii
Protein: Sxd1 (Q7XAF0) (cider gun, lines 870 665 and 941 366)
Natural substrates and products: 2,3-dimethyl-6-phytylbenzene-1,4-diol -> gamma-tocopherol
Expression: down-regulated (enzyme expression is fast downregulated by cold (6.5fold at 4°C))
Subunits: x * 56700, calculated from amino acid sequence
Molecular weight: 56700 Da (x * 56700, calculated from amino acid sequence)
Names used: SXD1 (gene name, sucrose export defective)

Szymanska, R.; Kruk, J. Plastoquinol is the main prenyllipid synthesized during acclimation to high light conditions in Arabidopsis and is converted to plastochromanol by tocopherol cyclase (2010), Plant Cell Physiol., 51, 537-545.
Organisms: Arabidopsis thaliana
Protein: ecotype Col-0
Natural substrates and products: 2,3-dimethyl-6-phytylbenzene-1,4-diol -> gamma-tocopherol; plastoquinol -> plastoquinol
Localisation: plastoglobule
Source tissue: leaf
Names used: VTE1

Semchuk, N.M.; Lushchak, O.V.; Falk, J.; Krupinska, K.; Lushchak, V.I. Inactivation of genes, encoding tocopherol biosynthetic pathway enzymes, results in oxidative stress in outdoor grown Arabidopsis thaliana (2009), Plant Physiol. Biochem., 47, 384-390.
Organisms: Arabidopsis thaliana
Natural substrates and products: 2,3-dimethyl-6-phytylbenzene-1,4-diol -> gamma-tocopherol; 2-methyl-6-phytylbenzene-1,4-diol -> delta-tocopherol
Function: malfunction (the inactivation of vte1 genes results in increased guaiacol peroxidase activity and 1.4fold higher concentrations of total and oxidized glutathione and 1.2-1.3fold higher [GSSG]/[total GSH] ratio. Ascorbate peroxidase activity is lower in the tocopherol-deficient mutant vte1 than that in wild type plants)
Names used: VTE1

Sattler, S.E.; Cahoon, E.B.; Coughlan, S.J.; DellaPenna, D. Characterization of tocopherol cyclases from higher plants and cyanobacteria. Evolutionary implications for tocopherol synthesis and function (2003), Plant Physiol., 132, 2184-2195.
Organisms: Arabidopsis thaliana, Synechocystis sp., Zea mays
Protein: VTE1 (Q94FY7) [Arabidopsis thaliana]; SXD1 (Q94FY8) [Zea mays]
Natural substrates and products: 2,3-dimethyl-6-phytylbenzene-1,4-diol -> gamma-tocopherol [Synechocystis sp., Arabidopsis thaliana, Zea mays]
Function: malfunction (deletion of the enzyme leads to tocopherol deficiency and 2,3-dimethyl-6-phytylbenzene-1,4-diol accumulation) [Synechocystis sp., Arabidopsis thaliana, Zea mays]
Localisation: chloroplast [Arabidopsis thaliana, Zea mays]
Source tissue: leaf [Arabidopsis thaliana, Zea mays]
Cloning: expressed in Escherichia coli C43 (DE3) cells [Synechocystis sp., Arabidopsis thaliana, Zea mays]
Names used: slr1737 [Synechocystis sp., Zea mays]; SXD1 (gene name, Sucrose Export Deficient 1) [Zea mays]; VTE1 (gene name, Vitamin E 1) [Arabidopsis thaliana]

Kanwischer, M.; Porfirova, S.; Bergmueller, E.; Doermann, P. Alterations in tocopherol cyclase activity in transgenic and mutant plants of Arabidopsis affect tocopherol content, tocopherol composition, and oxidative stress (2005), Plant Physiol., 137, 713-723.
Organisms: Arabidopsis thaliana
Natural substrates and products: 2,3-dimethyl-6-phytylbenzene-1,4-diol -> gamma-tocopherol
Function: malfunction (a mutant deficient in tocopherol cyclase is totally devoid of tocopherol. Tocopherol deficiency results in the increase in ascorbate and glutathione. The simultaneous loss of tocopherol and glutathione in a tocopherol cyclase/cad2 double deletion mutant results in moderate oxidative stress that affects the stability and the efficiency of the photosynthetic apparatus (reduced growth, chlorophyll content, and photosynthetic quantum)); metabolism (tocopherol cyclase catalyzes the penultimate step of tocopherol synthesis)
Source tissue: leaf
Names used: VTE1

Porfirova, S.; Bergmuller, E.; Tropf, S.; Lemke, R.; Dormann, P. Isolation of an Arabidopsis mutant lacking vitamin E and identification of a cyclase essential for all tocopherol biosynthesis (2002), Proc. Natl. Acad. Sci. USA, 99, 12495-12500.
Organisms: Arabidopsis thaliana
Protein: VTE1 (Q94FY7) (ecotype Col-2)
Natural substrates and products: 2,3-dimethyl-6-phytylbenzene-1,4-diol -> gamma-tocopherol; 6-geranylgeranyl-2,3-dimethylbenzene-1,4-diol -> gamma-tocotrienol
Expression: up-regulated (photooxidative stress results in an increase in enzyme activity)
Localisation: chloroplast
Cloning: expressed in Escherichia coli M15(pREP4) cells
Names used: 2,3-dimethyl-5-phytyl-1,4-hydroquinone cyclase; DMPQ cyclase; VTE1

Ouyang, S.; He, S.; Liu, P.; Zhang, W.; Zhang, J.; Chen, S. The role of tocopherol cyclase in salt stress tolerance of rice (Oryza sativa) (2011), Sci. China Life Sci., 54, 181-188.
Organisms: Oryza sativa
Protein: ssp. japonica, cultivar TP309
Natural substrates and products: 2,3-dimethyl-6-phytylbenzene-1,4-diol -> gamma-tocopherol
Function: malfunction (transgenic plants with VTE1 RNA interference are more sensitive to salt stress (treatment with 100 mM NaCl for 10 days)); physiological function (overexpression of the enzyme increases the antioxidant capacity of rice seedlings. Overexpression of the enzyme is able to efficiently eliminate H2O2 produced by salt stress)
Expression: up-regulated (the enzyme is induced significantly by abiotic stresses such as high salt, H2O2, drought, cold, absisic acid and salicylic acid)
Source tissue: leaf (main expression); panicle; root; stem
Names used: TC/VTE1

Eugeni Piller, L.; Glauser, G.; Kessler, F.; Besagni, C. Role of plastoglobules in metabolite repair in the tocopherol redox cycle (2014), Front. Plant Sci., 5, 298 .
Organisms: Arabidopsis thaliana
Natural substrates and products: 2,3-dimethyl-5-phytyl-1,4-benzoquinone -> gamma-tocopherol; 2-methyl-6-phytyl-1,4-benzoquinone -> delta-tocopherol
Function: metabolism (the enzyme is involved in prenylquinone metabolism)
Source tissue: leaf
Names used: VTE1

Woo, H.; Sohn, S.; Shin, K.; Kim, J.; Kim, B.; Lim, M. Expression of tobacco tocopherol cyclase in rice regulates antioxidative defense and drought tolerance (2014), Plant Cell, 119, 257-267 .
Organisms: Nicotiana tabacum
Protein: TC (A0A068BIS3)
Natural substrates and products: 2,3-dimethyl-5-phytyl-1,4-benzoquinone -> gamma-tocopherol; 2-methyl-6-phytyl-1,4-benzoquinone -> delta-tocopherol
Function: physiological function (enzyme overexpression can increase the tolerance to drought stress. The increase in tocopherol affects cellular signaling and antioxidant defense of plants in response to drought)
Source tissue: leaf
Cloning: expressed in Oryza sativa subsp. japonica cultivar Heugnambyeo

Ji, C.Y.; Kim, Y.H.; Kim, H.S.; Ke, Q.; Kim, G.W.; Park, S.C.; Lee, H.S.; Jeong, J.C.; Kwak, S.S. Molecular characterization of tocopherol biosynthetic genes in sweetpotato that respond to stress and activate the tocopherol production in tobacco (2016), Plant Physiol. Biochem., 106, 118-128 .
Organisms: Ipomoea batatas
Protein: A0A219MKR9
Natural substrates and products: delta-tocopherol -> 2-methyl-6-phytylbenzene-1,4-diol; gamma-tocopherol -> 2,3-dimethyl-6-phytylbenzene-1,4-diol
Expression: up-regulated (the enzyme is highly expressed following NaCl treatment (250 mM))

Tanaka, H.; Maruta, T.; Tamoi, M.; Yabuta, Y.; Yoshimura, K.; Ishikawa, T.; Shigeoka, S. Transcriptional control of vitamin C defective 2 and tocopherol cyclase genes by light and plastid-derived signals the partial involvement of genomes uncoupled 1 (2015), Plant Sci., 231, 20-29 .
Organisms: Arabidopsis thaliana
Natural substrates and products: 2,3-dimethyl-5-phytyl-1,4-benzoquinone -> gamma-tocopherol; 2-methyl-6-phytylplastoquinone -> delta-tocopherol
Localisation: chloroplast

Dluzewska, J.; Szymanska, R.; Gabruk, M.; Kos, P.B.; Nowicka, B.; Kruk, J. Tocopherol cyclases-substrate specificity and phylogenetic relations (2016), PLoS ONE, 11, e0159629 .
Organisms: Arabidopsis thaliana, Zea mays
Natural substrates and products: delta-tocopherol -> 2-methyl-6-phytylbenzene-1,4-diol [Zea mays, Arabidopsis thaliana]; gamma-tocopherol -> 2,3-dimethyl-6-phytylbenzene-1,4-diol [Zea mays, Arabidopsis thaliana]
Substrates and products: plastoquinol-9 -> plastochromanol-8 [Zea mays, Arabidopsis thaliana]
Localisation: chloroplast [Zea mays, Arabidopsis thaliana]
Source tissue: leaf [Zea mays, Arabidopsis thaliana]
Cloning: expressed in Synechocystis sp. PCC6803 [Arabidopsis thaliana]
Names used: SXD1 [Zea mays]; VTE1 [Arabidopsis thaliana]